MNXR143820: beta-D-glucoronate-(1,2)-alpha-D-mannosyl-(1,3)-beta-D-glucosyl-(1,4)-alpha-D-glucosyl-diphosphoundecaprenol glucosyltransferase

Reaction: UDP (MNXM1102128) + alpha-D-Glc-(1->4)-beta-D-GlcA-(1->2)-alpha-D-Man-(1->3)-beta-D-Glc-(1->4)-alpha-D-Glc-PP-Und (MNXM13280) + H(+) (MNXM1) = UDP-alpha-D-glucose (MNXM1364019) + beta-D-GlcA-(1->2)-alpha-D-Man-(1->3)-beta-D-Glc-(1->4)-alpha-D-Glc-1-diphospho-ditrans,octacis-undecaprenol (MNXM733649)
Mass and charge balanced.
Compounds:
- UDP (MNXM1102128; chebi:58223), C9H11N2O12P2, charge -3, SMILES O=C1C=CN([C@@H]2O[C@H](COP(=O)([O-])OP(=O)([O-])[O-])[C@@H](O)[C@H]2O)C(=O)N1
- alpha-D-Glc-(1->4)-beta-D-GlcA-(1->2)-alpha-D-Man-(1->3)-beta-D-Glc-(1->4)-alpha-D-Glc-PP-Und (MNXM13280; metacycM:CPD-12784), C85H137O33P2, charge -3, SMILES C/C=C(/C)CC/C=C(/C)CC/C=C(/C)CC/C=C(/C)CC/C=C(/C)CC/C=C(/C)CC/C=C(/C)CC/C=C(/C)CC/C=C(\C)CC/C=C(\C)CC/C=C(\C)COP(=O)([O-])OP(=O)([O-])O[C@H]1O[C@H](CO)[C@@H](O[C@@H]2O[C@H](CO)[C@@H](O)[C@H](O[C@H]3O[C@H](CO)[C@@H](O)[C@H](O)[C@@H]3O[C@@H]3O[C@H](C(=O)[O-])[C@@H](O[C@H]4O[C@H](CO)[C@@H](O)[C@H](O)[C@H]4O)[C@H](O)[C@H]3O)[C@H]2O)[C@H](O)[C@H]1O
- H(+) (MNXM1; mnx:PROTON), H, charge 1, SMILES [H+]
- UDP-alpha-D-glucose (MNXM1364019; chebi:58885), C15H22N2O17P2, charge -2, SMILES O=C1C=CN([C@@H]2O[C@H](COP(=O)([O-])OP(=O)([O-])O[C@H]3O[C@H](CO)[C@@H](O)[C@H](O)[C@H]3O)[C@@H](O)[C@H]2O)C(=O)N1
- beta-D-GlcA-(1->2)-alpha-D-Man-(1->3)-beta-D-Glc-(1->4)-alpha-D-Glc-1-diphospho-ditrans,octacis-undecaprenol (MNXM733649; metacycM:CPD-12771), C79H127O28P2, charge -3, SMILES C/C=C(/C)CC/C=C(/C)CC/C=C(/C)CC/C=C(/C)CC/C=C(/C)CC/C=C(/C)CC/C=C(/C)CC/C=C(/C)CC/C=C(\C)CC/C=C(\C)CC/C=C(\C)COP(=O)([O-])OP(=O)([O-])O[C@H]1O[C@H](CO)[C@@H](O[C@@H]2O[C@H](CO)[C@@H](O)[C@H](O[C@H]3O[C@H](CO)[C@@H](O)[C@H](O)[C@@H]3O[C@@H]3O[C@H](C(=O)[O-])[C@@H](O)[C@H](O)[C@H]3O)[C@H]2O)[C@H](O)[C@H]1O
EC numbers: 2.4.1

The same reaction in each source database:
- MetaCyc RXN-11805: UDP-alpha-D-glucose + beta-D-GlcA-(1->2)-alpha-D-Man-(1->3)-beta-D-Glc-(1->4)-alpha-D-Glc-1-diphospho-ditrans,octacis-undecaprenol => alpha-D-Glc-(1->4)-beta-D-GlcA-(1->2)-alpha-D-Man-(1->3)-beta-D-Glc-(1->4)-alpha-D-Glc-PP-Und + UDP + H+
- ModelSEED rxn22154 (beta-D-glucoronate-(1,2)-alpha-D-mannosyl-(1,3)-beta-D-glucosyl-(1,4)-alpha-D-glucosyl-diphosphoundecaprenol glucosyltransferase; RXN-11805.c): GlcA-beta-(1,2)-D-Man-alpha-(1,3)-D-Glc-beta-(1,4)-Glc-alpha-1-diphosphoundecaprenol + UDP-GLUCOSE = UDP + Glc-alpha-(1,4)-GlcA-beta-(1,2)-D-Man-alpha-(1,3)-D-Glc-beta-(1,4)-Glc-alpha-1-diphosphoundecaprenol
- ModelSEED rxn37095 (beta-D-glucoronate-(1,2)-alpha-D-mannosyl-(1,3)-beta-D-glucosyl-(1,4)-alpha-D-glucosyl-diphosphoundecaprenol glucosyltransferase; RXN-11805.c.metaexp.CPD-12575): UDP-glucose + GlcA-beta-(1,2)-D-Man-alpha-(1,3)-D-Glc-beta-(1,4)-Glc-alpha-1-diphosphoundecaprenol = UDP + Glc-alpha-(1,4)-GlcA-beta-(1,2)-D-Man-alpha-(1,3)-D-Glc-beta-(1,4)-Glc-alpha-1-diphosphoundecaprenol
